Triosephosphate isomerase (gene TPI1, UniProt Q96VN5, HMDBP13086); also called TIM, Triose-phosphate isomerase

Organism: Paracoccidioides lutzii
EC: 5.3.1.1
Domains: TIM (PF00121)

Reactions:
Glyceraldehyde 3-phosphate = Dihydroxyacetone phosphate (experimental data; R01015)

Pathways:
Biosynthesis of amino acids (map01230); Biosynthesis of secondary metabolites (map01110); Carbon metabolism (map01200); Fructose and mannose metabolism (map00051); gluconeogenesis; glycolysis; Glycolysis / Gluconeogenesis (map00010); Inositol phosphate metabolism (map00562)

Gene Ontology:
Biological process: gluconeogenesis; glycolysis; canonical glycolysis; adhesion of symbiont to host cell; regulation of entry of bacterium into host cell
Cellular component: cytoplasm; cell wall
Molecular function: triose-phosphate isomerase activity; extracellular matrix protein binding

References:
PMID 22046142, PMID 15310465, PMID 11418327